A KEGG ortholog group

## Pathways
  Glutamatergic synapse (map04724)

## Diseases
  Neurodevelopmental disorder with infantile epileptic spasms (H02892)

The ortholog described above: neurochondrin
KEGG ortholog K27819
Symbol: NCDN

## Genes in model organisms
  Homo sapiens (human): NCDN
  Mus musculus (house mouse): Ncdn
  Arabidopsis thaliana (thale cress): AT4G32050
  Rattus norvegicus (rat): Ncdn
  Danio rerio (zebrafish): ncdn
  Schizosaccharomyces pombe (fission yeast): asi1
  Oryza sativa japonica (Japanese rice): 4331025

## References
  Mochizuki R et al. Molecular cloning and expression of human neurochondrin-1 and -2. Biochim Biophys Acta 1446:397-402 (1999) PMID:10524216
